Pathway: AMP biosynthesis via salvage pathway
Organism: Kocuria rhizophila (strain ATCC 9341 / DSM 348 / NBRC 103217 / DC2201)

Class: Purine metabolism

Sub-pathway: AMP from ADP
Step 1 of 1: Adenylate kinase, gene adk (KRH_06360), UniProt B2GJ13, EC 2.7.4.3
  AMP + ATP = 2 ADP [RHEA:12973]
  Location: Cytoplasm
  Evidence for the pathway: by sequence model
